One subsystem of OptFlux repository model iBif452, a genome-scale metabolic model of an organism that the file does not name: 10 reactions and 19 genes.

reaction | equation | compartment | EC | gene rule | PMID
thioredoxin reductase (NADPH) | H+ + NADPH_C21H30N7O17P3 + Oxidized thioredoxin_X -> NADP+_C21H28N7O17P3 + Reduced thioredoxin_XH2 | cytosol | 1.8.1.9 | BIFADO_00144 | -
NAD transhydrogenase | NAD+_C21H27N7O14P2 + NADPH_C21H30N7O17P3 -> NADH_C21H29N7O14P2 + NADP+_C21H28N7O17P3 | cytosol | 1.6.1.2 | BIFADO_01284 and BIFADO_01285 and BIFADO_01286 | -
NAD synthase (Ammonium) | ATP_C10H16N5O13P3 + H2O_H2O + L-Glutamine_C5H10N2O3 + Deamino-NAD+_C21H26N6O15P2 -> H+ + NAD+_C21H27N7O14P2 + Diphosphate_H4O7P2 + AMP_C10H14N5O7P + L-Glutamate_C5H9NO4 | cytosol | 6.3.5.1 | BIFADO_02025 | -
NAD diphosphatase | H2O_H2O + NAD+_C21H27N7O14P2 -> 2 H+ + AMP_C10H14N5O7P + NMN_C11H15N2O8P | cytosol | 3.6.1.22 | BIFADO_01833 | -
nicotinate-nucleotide adenylyltransferase | ATP_C10H16N5O13P3 + H+ + Nicotinate D-ribonucleotide_C11H14NO9P <-> Diphosphate_H4O7P2 + Deamino-NAD+_C21H26N6O15P2 | cytosol | 2.7.7.18 | BIFADO_01899 | -
polyphosphate kinase | ATP_C10H16N5O13P3 + Diphosphate_H4O7P2 <-> ADP_C10H15N5O10P2 + Inorganic triphosphate_O10P3 | cytosol | 2.7.4.1 | BIFADO_00324 | -
ATP synthase (four protons for one ATP) (periplasm) | ADP_C10H15N5O10P2 [cytosol] + Phosphate_H3O4P [cytosol] + 4 H+ [extraorganism] <-> ATP_C10H16N5O13P3 [cytosol] + 3 H+ [cytosol] + H2O_H2O [cytosol] | several | 3.6.3.14 | BIFADO_01600 and BIFADO_01601 and BIFADO_01602 and BIFADO_01603 and BIFADO_01604 and BIFADO_01605 and BIFADO_01606 and BIFADO_01607 | - Closed in the default model.
nicotinic acid mononucleotide pyrophosphorylase | ATP_C10H16N5O13P3 + H2O_H2O + 5-Phospho-alpha-D-ribose 1-diphosphate_C5H13O14P3 + Nicotinate_C6H5NO2 -> ADP_C10H15N5O10P2 + Phosphate_H3O4P + Diphosphate_H4O7P2 + Nicotinate D-ribonucleotide_C11H14NO9P | cytosol | 2.4.2.11 | BIFADO_00453 | -
polyphosphate kinase | ATP_C10H16N5O13P3 + Phosphate_H3O4P <-> ADP_C10H15N5O10P2 + Diphosphate_H4O7P2 | cytosol | 2.7.4.1 | BIFADO_00324 | -
nicotinamidase | H2O_H2O + Nicotinamide_C6H6N2O -> Ammonium_H3N + Nicotinate_C6H5NO2 | cytosol | 3.5.1.19 | BIFADO_00099 and BIFADO_01127 | -

Subsystem: NAD